DGK5, diacylglycerol kinase 5 (Arabidopsis thaliana)

Lipid-related gene in the LIPID MAPS Proteome Database (LMP010132). Gene ID 816624. UniProt Q9C5E5.

Synonyms: ATDGK5; DGK5; diacylglycerol kinase 5; F5H14.13; F5H14_13
Alternate names: diacylglycerol kinase 5
EC Number: 2.7.1.107
Catalytic Activity: ATP + 1,2-diacyl-sn-glycerol = ADP + 1,2- diacyl-sn-glycerol 3-phosphate.
Function: Phosphorylates the second messenger diacylglycerol (DAG) to generate phosphatidic acid (PA), another important signaling molecule. PA is required for plant development and responses to abiotic stress and pathogen attack. May be involved in the accumulation of PA during cold stress (By similarity). {ECO:0000250}.
Similarity: Belongs to the eukaryotic diacylglycerol kinase family. {ECO:0000305}.
Similarity: Contains 1 DAGKc domain. {ECO:0000255 PROSITE- ProRule:PRU00783}.
Subunit: Monomer. {ECO:0000250}.
KEGG pathways: Glycerolipid metabolism; Glycerophospholipid metabolism; Metabolic pathways; Phosphatidylinositol signaling system
GO function: ATP binding (IEA); diacylglycerol kinase activity (IEA); NAD+ kinase activity (IEA)
GO process: defense response (IEA); protein kinase C-activating G-protein coupled receptor signaling pathway (IEA)
Domains: ATP-NAD kinase-like domain; Diacylglycerol kinase, accessory domain; Diacylglycerol kinase, catalytic domain; Diacylglycerol kinase, plant